Complex: ESR1-NCOA1 complex
Species: Homo sapiens
Database: CORUM
Synonyms: ESR1-SRC1 complex
Functions: nucleus; regulation of DNA-templated transcription; response to estradiol; cellular response to hormone stimulus
Drugs: Using CAT reporter gene experiments, it was shown that estradiol (E2) increases the activity of the ESR1-NCOA1 complex (PMID: 7481822). Estrone (E1) was found to increase complex formation, whereas tamoxifen and raloxifene were found to inhibit the formation of the ESR1-NCOA1 complex (PMID: 11178903).
Cell line: COS cells
Purification: gst pull down
Reference: PMID 11178903

Subunits (2):
- ESR1 (estrogen receptor 1): Estrogen receptor
- NCOA1 (nuclear receptor coactivator 1): Nuclear receptor coactivator 1
